# FGF19
Organism: Homo sapiens
Identifier: O95750
Protein name: Fibroblast growth factor 19

Regulation collected from pathway and interaction resources:
FGFR4 (Fibroblast growth factor receptor 4) acts on FGF19 [CellCall, DIP, HPRD, PhosphoPoint, Wang; PMID 10525310, 19706524]
Signalling regulators without a cited paper, each inhibits FGF19: MAPK1, MAPK3, SRC [Wang]
Signalling regulators without a cited paper, each activates FGF19: NR1I2 [Wang]
NR1H4 (Bile acid receptor) induces transcription of FGF19 [ExTRI, GEREDB, HOCOMOCO, IntAct, DoRothEA confidence C; PMID 12815072, 16213224, 16269825, 17823457, 18179175, 19085950, 19237543, 19346330, 20233723, 20531290, 24321096]
GLI2 (Transcription activator GLI2) induces transcription of FGF19 [ExTRI, NTNU.Curated, Pavlidis2021, TFactS; PMID 15614767, 18279667]
NR1I2 (Nuclear receptor subfamily 1 group I member 2) induces transcription of FGF19 [ExTRI, GEREDB, TRRUST, DoRothEA confidence D; PMID 17696253, 21747170]
ATF4 (Cyclic AMP-dependent transcription factor ATF-4) induces transcription of FGF19 [ExTRI, SIGNOR, TRRUST, DoRothEA confidence D; PMID 23205607]
FOXC1 (Forkhead box protein C1) induces transcription of FGF19 [ExTRI, GEREDB, NTNU.Curated, TRRUST, DoRothEA confidence D; PMID 17000708]
GLI1 (Transcription activator GLI1) induces transcription of FGF19 [ExTRI, NTNU.Curated; PMID 18279667]
PAX6 (Paired box protein Pax-6) represses transcription of FGF19 [Pavlidis2021; PMID 22792072]
PBX1 (Pre-B-cell leukemia transcription factor 1) induces transcription of FGF19 [Pavlidis2021; PMID 17082260]
SREBF2 (Sterol regulatory element-binding protein 2) represses transcription of FGF19 [ExTRI, NTNU.Curated; PMID 24321096]

Intercellular roles and location: extracellular, intracellular, ligand, secreted